Pathway figure: Proteomic identification of ruminal epithelial protein expression profiles in response to starter feed supplementation in pre-weaned lambs
Paper: Proteomic identification of ruminal epithelial protein expression profiles in response to starter feed supplementation in pre-weaned lambs. Daming Sun, et al. Anim Nutr. 2021 Dec;7(4):1271-1282. PMC8567165, F5
Automatic matches of the figure's words to Homo sapiens gene names (unchecked): AKAP12, HMGCS2, PDLIM7, STOM, POSTN, RPS19, RPS7, CTH, ALB, CD44, CFL2, PDLIM3, SYNPO2, ZYX

Caption: The PPI network combined with gene ontology (GO) and kyoto encyclopedia of genes and genomes (KEGG) pathway enriched in differentially expressed proteins (DEP). Circle nodes for proteins, hexagon for KEGG pathway, triangle for biological process (BP) term, diamond for cellular component (CC) term. In case of fold change analysis, proteins were colored in pink (up-regulation) and light blue (down-regulation). Solid lines represent protein–protein interactions, dashed lines represent interaction between the DEP and GO terms, and contiguous arrows represent interaction between the DEP and KEGG pathways. ACSS1 = acetyl-coenzyme A synthetase; AK1 = adenylate kinase isoenzyme 1; AKAP12 = a-kinase anchoring protein 12; ALB = serum albumin; BDH1 = 3-hydroxybutyrate dehydrogenase 1; CAVIN1 = caveolae associated protein 1; CD44 = CD44 molecule; CFL2 = cofilin 2; COL1A1 = collagen type I alpha 1 chain; CTH = cystathionine gamma-lyase; HMGCS2 = 3-hydroxy-3-methylglutaryl coenzyme A synthase; IDH1 = isocitrate dehydrogenase [NADP] cytoplasmic; ITGA5 = integrin subunit alpha 5; LANCL1 = lanC like 1; PDLIM = PDZ and LIM domains; PGM5 = phosphoglucomutase 5; POSTN = periostin; RPS19 = ribosomal protein S19; RPS7 = 40S ribosomal protein S7; SQRDL = pyr_redox_2 domain-containing protein; STOM = stomatin; SYNPO2 = synaptopodin 2; ZYX = zyxin.
